Organism: Arabidopsis thaliana
Source: AGRIS AtRegNet

Activated targets (156):
- RSH2 (AT1G12950), root hair specific 2: direct, Lee et al. 2007, PMID 17337630
- DREB26 (AT1G21910), Integrase-type DNA-binding superfamily protein: direct, Lee et al. 2007, PMID 17337630
- ATGA2OX1 (AT1G78440), gibberellin 2-beta-dioxygenase: direct, Lee et al. 2007, PMID 17337630
- NCED3 (AT3G14440), nine-cis-epoxycarotenoid dioxygenase 3: direct, Lee et al. 2007, PMID 17337630
- AT1G02810, Plant invertase/pectin methylesterase inhibitor superfamily: direct, Lee et al. 2007, PMID 17337630
- AT1G07135, glycine-rich protein: direct, Lee et al. 2007, PMID 17337630
- SRC2 (AT1G09070), soybean gene regulated by cold-2: direct, Lee et al. 2007, PMID 17337630
- AT1G57770, FAD/NAD(P)-binding oxidoreductase family protein: direct, Lee et al. 2007, PMID 17337630
- AT3G56880, VQ motif-containing protein: direct, Lee et al. 2007, PMID 17337630
- AT2G27080, Late embryogenesis abundant (LEA) hydroxyproline-rich glycoprotein family: direct, Lee et al. 2007, PMID 17337630
- AT5G53310, myosin heavy chain-like protein: direct, Lee et al. 2007, PMID 17337630
- AT2G34990, RING/U-box superfamily protein: direct, Lee et al. 2007, PMID 17337630
- INVH (AT3G05820), invertase H: direct, Lee et al. 2007, PMID 17337630
- TCH3 (AT2G41100), Calcium-binding EF hand family protein: direct, Lee et al. 2007, PMID 17337630
- CMPG2 (AT5G64660), CYS, MET, PRO, and GLY protein 2: direct, Lee et al. 2007, PMID 17337630
- AT3G52740, uncharacterized protein: direct, Lee et al. 2007, PMID 17337630
- ERF-1 (AT4G17500), ethylene responsive element binding factor 1: direct, Lee et al. 2007, PMID 17337630
- AT5G66650, calcium uniporter (DUF607): direct, Lee et al. 2007, PMID 17337630
- AT2G02870, Galactose oxidase/kelch repeat superfamily protein: direct, Lee et al. 2007, PMID 17337630
- FUM2 (AT5G50950), FUMARASE 2: direct, Lee et al. 2007, PMID 17337630
- AT3G06160, AP2/B3-like transcriptional factor family protein: direct, Lee et al. 2007, PMID 17337630
- EXO (AT4G08950), Phosphate-responsive 1 family protein: direct, Lee et al. 2007, PMID 17337630
- MYB74 (AT4G05100), myb domain protein 74: direct, Lee et al. 2007, PMID 17337630
- HSFA6B (AT3G22830), heat shock transcription factor A6B: direct, Lee et al. 2007, PMID 17337630
- AT2G29670, Tetratricopeptide repeat (TPR)-like superfamily protein: direct, Lee et al. 2007, PMID 17337630
- AT4G27250, NAD(P)-binding Rossmann-fold superfamily protein: direct, Lee et al. 2007, PMID 17337630
- LECRKA4.2 (AT5G01550), lectin receptor kinase a4.1: direct, Lee et al. 2007, PMID 17337630
- NPR3 (AT5G45110), NPR1-like protein 3: direct, Lee et al. 2007, PMID 17337630
- CBF1 (AT4G25490), C-repeat/DRE binding factor 1: direct, Lee et al. 2007, PMID 17337630
- CXE20 (AT5G62180), carboxyesterase 20: direct, Lee et al. 2007, PMID 17337630
- RHL41 (AT5G59820), C2H2-type zinc finger family protein: direct, Lee et al. 2007, PMID 17337630
- AT3G13600, calmodulin-binding family protein: direct, Lee et al. 2007, PMID 17337630
- CYP94B3 (AT3G48520), cytochrome P450, family 94, subfamily B, polypeptide 3: direct, Lee et al. 2007, PMID 17337630
- YUC5 (AT5G43890), Flavin-binding monooxygenase family protein: direct, Lee et al. 2007, PMID 17337630
- AT1G19380, sugar, putative (DUF1195): direct, Lee et al. 2007, PMID 17337630
- AT2G36220, uncharacterized protein: direct, Lee et al. 2007, PMID 17337630
- UCP5 (AT2G22500), uncoupling protein 5: direct, Lee et al. 2007, PMID 17337630
- AT3G01830, Calcium-binding EF-hand family protein: direct, Lee et al. 2007, PMID 17337630
- MKK9 (AT1G73500), MAP kinase kinase 9: direct, Lee et al. 2007, PMID 17337630
- ARL (AT2G44080), ARGOS-like protein: direct, Lee et al. 2007, PMID 17337630
- AT2G41640, Glycosyltransferase family 61 protein: direct, Lee et al. 2007, PMID 17337630
- ABCI20 (AT5G02270), non-intrinsic ABC protein 9: direct, Lee et al. 2007, PMID 17337630
- SRO5 (AT5G62520), uncharacterized protein: direct, Lee et al. 2007, PMID 17337630
- ZAT11 (AT2G37430), C2H2 and C2HC zinc fingers superfamily protein: direct, Lee et al. 2007, PMID 17337630
- MAPKKK14 (AT2G30040), mitogen-activated protein kinase kinase kinase 14: direct, Lee et al. 2007, PMID 17337630
- AT4G27280, Calcium-binding EF-hand family protein: direct, Lee et al. 2007, PMID 17337630
- AT1G25400, uncharacterized protein: direct, Lee et al. 2007, PMID 17337630
- AT4G29780, nuclease: direct, Lee et al. 2007, PMID 17337630
- LOX3 (AT1G17420), lipoxygenase 3: direct, Lee et al. 2007, PMID 17337630
- NUDT21 (AT1G73540), nudix hydrolase homolog 21: direct, Lee et al. 2007, PMID 17337630
- AT3G02840, ARM repeat superfamily protein: direct, Lee et al. 2007, PMID 17337630
- DIP2 (AT5G03210), E3 ubiquitin-protein ligase: direct, Lee et al. 2007, PMID 17337630
- AT3G55240, Plant protein 1589 of unknown function: direct, Lee et al. 2007, PMID 17337630
- CHIL (AT5G05270), Chalcone-flavanone isomerase family protein: direct, Lee et al. 2007, PMID 17337630
- AT1G09480, NAD(P)-binding Rossmann-fold superfamily protein: direct, Lee et al. 2007, PMID 17337630
- AT4G32800, Integrase-type DNA-binding superfamily protein: direct, Lee et al. 2007, PMID 17337630
- BPEp (AT1G59640), transcription factor BIG PETAL P (BPE): direct, Lee et al. 2007, PMID 17337630
- ACS8 (AT4G37770), 1-amino-cyclopropane-1-carboxylate synthase 8: direct, Lee et al. 2007, PMID 17337630
- AT1G80850, DNA glycosylase superfamily protein: direct, Lee et al. 2007, PMID 17337630
- SCAR4 (AT5G01730), SCAR family protein 4: direct, Lee et al. 2007, PMID 17337630
- AT5G41170, Pentatricopeptide repeat (PPR-like) superfamily protein: direct, Lee et al. 2007, PMID 17337630
- RRTF1 (AT4G34410), redox responsive transcription factor 1: direct, Lee et al. 2007, PMID 17337630
- ADR1 (AT1G33560), Disease resistance protein (CC-NBS-LRR class) family: direct, Lee et al. 2007, PMID 17337630
- WRKY48 (AT5G49520), WRKY DNA-binding protein 48: direct, Lee et al. 2007, PMID 17337630
- CML38 (AT1G76650), calmodulin-like 38: direct, Lee et al. 2007, PMID 17337630
- GPX7 (AT4G31870), glutathione peroxidase 7: direct, Lee et al. 2007, PMID 17337630
- F3H (AT3G51240), flavanone 3-hydroxylase: direct, Lee et al. 2007, PMID 17337630
- AT1G19210, Integrase-type DNA-binding superfamily protein: direct, Lee et al. 2007, PMID 17337630
- CMPG1 (AT1G66160), CYS, MET, PRO, and GLY protein 1: direct, Lee et al. 2007, PMID 17337630
- AT1G24140, Matrixin family protein: direct, Lee et al. 2007, PMID 17337630
- FLS1 (AT5G08640), flavonol synthase 1: direct, Lee et al. 2007, PMID 17337630
- ABCI21 (AT5G44110), P-loop containing nucleoside triphosphate hydrolases superfamily protein: direct, Lee et al. 2007, PMID 17337630
- AT1G22750, uncharacterized protein: direct, Lee et al. 2007, PMID 17337630
- AT5G65260, RNA-binding (RRM/RBD/RNP motifs) family protein: direct, Lee et al. 2007, PMID 17337630
- ALP (AT5G60360), aleurain-like protease: direct, Lee et al. 2007, PMID 17337630
- TPPI (AT5G10100), Haloacid dehalogenase-like hydrolase (HAD) superfamily protein: direct, Lee et al. 2007, PMID 17337630
- JAZ1 (AT1G19180), jasmonate-zim-domain protein 1: direct, Lee et al. 2007, PMID 17337630
- OPCL1 (AT1G20510), OPC-8:0 CoA ligase1: direct, Lee et al. 2007, PMID 17337630
- JAZ5 (AT1G17380), jasmonate-zim-domain protein 5: direct, Lee et al. 2007, PMID 17337630
- MYB51 (AT1G18570), myb domain protein 51: direct, Lee et al. 2007, PMID 17337630
- CYP707A3 (AT5G45340), cytochrome P450, family 707, subfamily A, polypeptide 3: direct, Lee et al. 2007, PMID 17337630
- AT4G21420, pseudo: direct, Lee et al. 2007, PMID 17337630
- MPC (AT3G19350), maternally expressed pab C-terminal: direct, Lee et al. 2007, PMID 17337630
- AT3G17130, Plant invertase/pectin methylesterase inhibitor superfamily protein: direct, Lee et al. 2007, PMID 17337630
- PAR1 (AT2G42870), phy rapidly regulated 1: direct, Lee et al. 2007, PMID 17337630
- CYCP3;2 (AT3G60550), cyclin p3;2: direct, Lee et al. 2007, PMID 17337630
- CK1 (AT1G71697), choline kinase 1: direct, Lee et al. 2007, PMID 17337630
- AT5G45630, senescence regulator (Protein of unknown function, DUF584): direct, Lee et al. 2007, PMID 17337630
- AT5G49280, hydroxyproline-rich glycoprotein family protein: direct, Lee et al. 2007, PMID 17337630
- J11 (AT4G36040), Chaperone DnaJ-domain superfamily protein: direct, Lee et al. 2007, PMID 17337630
- HSFB2A (AT5G62020), heat shock transcription factor B2A: direct, Lee et al. 2007, PMID 17337630
- CIPK20 (AT5G45820), CBL-interacting protein kinase 20: direct, Lee et al. 2007, PMID 17337630
- ERF8 (AT1G53170), ethylene response factor 8: direct, Lee et al. 2007, PMID 17337630
- AT5G64550, loricrin-like protein: direct, Lee et al. 2007, PMID 17337630
- PAO1 (AT5G13700), polyamine oxidase 1: direct, Lee et al. 2007, PMID 17337630
- AT5G51190, Integrase-type DNA-binding superfamily protein: direct, Lee et al. 2007, PMID 17337630
- AT1G78990, HXXXD-type acyl-transferase family protein: direct, Lee et al. 2007, PMID 17337630
- DSPTP1 (AT3G23610), dual specificity protein phosphatase 1: direct, Lee et al. 2007, PMID 17337630
- BBX28 (AT4G27310), B-box type zinc finger family protein: direct, Lee et al. 2007, PMID 17337630
- AT2G37530, forkhead box protein G1: direct, Lee et al. 2007, PMID 17337630
- AT3G09010, Protein kinase superfamily protein: direct, Lee et al. 2007, PMID 17337630
- AT3G61680, alpha/beta-Hydrolases superfamily protein: direct, Lee et al. 2007, PMID 17337630
- XT1 (AT3G62720), xylosyltransferase 1: direct, Lee et al. 2007, PMID 17337630
- SYP122 (AT3G52400), syntaxin of plants 122: direct, Lee et al. 2007, PMID 17337630
- AGC2-1 (AT3G25250), AGC (cAMP-dependent, cGMP-dependent and protein kinase C) kinase family protein: direct, Lee et al. 2007, PMID 17337630
- AT2G39650, cruciferin (DUF506): direct, Lee et al. 2007, PMID 17337630
- PMT6 (AT4G36670), Major facilitator superfamily protein: direct, Lee et al. 2007, PMID 17337630
- AT2G03300, Toll-Interleukin-Resistance (TIR) domain family protein: direct, Lee et al. 2007, PMID 17337630
- DREB2A (AT5G05410), DRE-binding protein 2A: direct, Lee et al. 2007, PMID 17337630
- PUB19 (AT1G60190), ARM repeat superfamily protein: direct, Lee et al. 2007, PMID 17337630
- AT1G61890, MATE efflux family protein: direct, Lee et al. 2007, PMID 17337630
- AT4G34150, Calcium-dependent lipid-binding (CaLB domain) family protein: direct, Lee et al. 2007, PMID 17337630
- CPK28 (AT5G66210), calcium-dependent protein kinase 28: direct, Lee et al. 2007, PMID 17337630
- AT5G02280, SNARE-like superfamily protein: direct, Lee et al. 2007, PMID 17337630
- MAPKKK17 (AT2G32510), mitogen-activated protein kinase kinase kinase 17: direct, Lee et al. 2007, PMID 17337630
- FRB1 (AT5G01100), O-fucosyltransferase family protein: direct, Lee et al. 2007, PMID 17337630
- AT4G33920, Protein phosphatase 2C family protein: direct, Lee et al. 2007, PMID 17337630
- MYB12 (AT2G47460), myb domain protein 12: direct, Lee et al. 2007, PMID 17337630
- BME3 (AT3G54810), Plant-specific GATA-type zinc finger transcription factor family protein: direct, Lee et al. 2007, PMID 17337630
- MAM1 (AT5G23010), methylthioalkylmalate synthase 1: direct, Lee et al. 2007, PMID 17337630
- AT4G13010, Oxidoreductase, zinc-binding dehydrogenase family protein: direct, Lee et al. 2007, PMID 17337630
- AT5G15510, TPX2 (targeting protein for Xklp2) protein family: direct, Lee et al. 2007, PMID 17337630
- RHS19 (AT5G67400), root hair specific 19: direct, Lee et al. 2007, PMID 17337630
- RDUF2 (AT5G59550), zinc finger (C3HC4-type RING finger) family protein: direct, Lee et al. 2007, PMID 17337630
- DFL1 (AT5G54510), Auxin-responsive GH3 family protein: direct, Lee et al. 2007, PMID 17337630
- AT5G65300, uncharacterized protein: direct, Lee et al. 2007, PMID 17337630
- SZF1 (AT3G55980), salt-inducible zinc finger 1: direct, Lee et al. 2007, PMID 17337630
- PUB23 (AT2G35930), plant U-box 23: direct, Lee et al. 2007, PMID 17337630
- AT5G52020, Integrase-type DNA-binding superfamily protein: direct, Lee et al. 2007, PMID 17337630
- AT2G35290, uncharacterized protein: direct, Lee et al. 2007, PMID 17337630
- AT2G34330, LOW protein: protein BOBBER-like protein: direct, Lee et al. 2007, PMID 17337630
- FBS1 (AT1G61340), F-box family protein: direct, Lee et al. 2007, PMID 17337630
- KCS12 (AT2G28630), 3-ketoacyl-CoA synthase 12: direct, Lee et al. 2007, PMID 17337630
- LYK5 (AT2G33580), Protein kinase superfamily protein: direct, Lee et al. 2007, PMID 17337630
- AT1G77640, Integrase-type DNA-binding superfamily protein: direct, Lee et al. 2007, PMID 17337630
- tny (AT5G25810), Integrase-type DNA-binding superfamily protein: direct, Lee et al. 2007, PMID 17337630
- AT2G22880, VQ motif-containing protein: direct, Lee et al. 2007, PMID 17337630
- RAV2 (AT1G68840), uncharacterized protein: direct, Lee et al. 2007, PMID 17337630
- AT1G56660, MAEBL domain protein: direct, Lee et al. 2007, PMID 17337630
- AT5G57510, cotton fiber protein: direct, Lee et al. 2007, PMID 17337630
- AT1G76600, poly polymerase: direct, Lee et al. 2007, PMID 17337630
- AT3G50850, Putative methyltransferase family protein: direct, Lee et al. 2007, PMID 17337630
- AT1G68620, alpha/beta-Hydrolases superfamily protein: direct, Lee et al. 2007, PMID 17337630
- AT3G46080, C2H2-type zinc finger family protein: direct, Lee et al. 2007, PMID 17337630
- AT1G18740, ROH1, putative (DUF793): direct, Lee et al. 2007, PMID 17337630
- AT3G50800, uncharacterized protein: direct, Lee et al. 2007, PMID 17337630
- AT5G47590, Heat shock protein HSP20/alpha crystallin family: direct, Lee et al. 2007, PMID 17337630
- AT2G25460, EEIG1/EHBP1 protein amino-terminal domain protein: direct, Lee et al. 2007, PMID 17337630
- AT3G62260, Protein phosphatase 2C family protein: direct, Lee et al. 2007, PMID 17337630
- NUDT4 (AT1G18300), nudix hydrolase homolog 4: direct, Lee et al. 2007, PMID 17337630
- TT4 (AT5G13930), Chalcone and stilbene synthase family protein: direct, Shin et al. 2007, PMID 17319847
- TT5 (AT3G55120), Chalcone-flavanone isomerase family protein: direct, Shin et al. 2007, PMID 17319847
- TT7 (AT5G07990), Cytochrome P450 superfamily protein: direct, Shin et al. 2007, PMID 17319847
- DFR (AT5G42800), dihydroflavonol 4-reductase: direct, Shin et al. 2007, PMID 17319847
- LDOX (AT4G22880), leucoanthocyanidin dioxygenase: direct, Shin et al. 2007, PMID 17319847
- ELF4 (AT2G40080), EARLY FLOWERING-like protein (DUF1313): direct, Li et al.

Repressed targets (66):
- AT1G27480, alpha/beta-Hydrolases superfamily protein: direct, Lee et al. 2007, PMID 17337630
- PMEPCRF (AT5G53370), pectin methylesterase PCR fragment F: direct, Lee et al. 2007, PMID 17337630
- POR C (AT1G03630), protochlorophyllide oxidoreductase C: direct, Lee et al. 2007, PMID 17337630
- bZIP58 (AT1G13600), basic leucine-zipper 58: direct, Lee et al. 2007, PMID 17337630
- AT2G41670, P-loop containing nucleoside triphosphate hydrolases superfamily protein: direct, Lee et al. 2007, PMID 17337630
- AT2G05160, CCCH-type zinc fingerfamily protein with RNA-binding domain-containing protein: direct, Lee et al. 2007, PMID 17337630
- GEA6 (AT2G40170), Stress induced protein: direct, Lee et al. 2007, PMID 17337630
- AT1G62780, dimethylallyl, adenosine tRNA methylthiotransferase: direct, Lee et al. 2007, PMID 17337630
- AT4G32190, Myosin heavy chain-related protein: direct, Lee et al. 2007, PMID 17337630
- TRFL3 (AT1G17460), TRF-like 3: direct, Lee et al. 2007, PMID 17337630
- CYP78A6 (AT2G46660), cytochrome P450, family 78, subfamily A, polypeptide 6: direct, Lee et al. 2007, PMID 17337630
- ANNAT4 (AT2G38750), annexin 4: direct, Lee et al. 2007, PMID 17337630
- MYB59 (AT5G59780), myb domain protein 59: direct, Lee et al. 2007, PMID 17337630
- COL9 (AT3G07650), CONSTANS-like 9: direct, Lee et al. 2007, PMID 17337630
- AT5G55620, uncharacterized protein: direct, Lee et al. 2007, PMID 17337630
- NAC080 (AT5G07680), NAC domain containing protein 80: direct, Lee et al. 2007, PMID 17337630
- AT4G01610, Cysteine proteinases superfamily protein: direct, Lee et al. 2007, PMID 17337630
- AT5G17760, P-loop containing nucleoside triphosphate hydrolases superfamily protein: direct, Lee et al. 2007, PMID 17337630
- ABCG30 (AT4G15230), pleiotropic drug resistance 2: direct, Lee et al. 2007, PMID 17337630
- AT3G01350, Major facilitator superfamily protein: direct, Lee et al. 2007, PMID 17337630
- GLYI4 (AT1G15380), Lactoylglutathione lyase / glyoxalase I family protein: direct, Lee et al. 2007, PMID 17337630
- AT1G55550, P-loop containing nucleoside triphosphate hydrolases superfamily protein: direct, Lee et al. 2007, PMID 17337630
- AT1G78850, D-mannose binding lectin protein with Apple-like carbohydrate-binding domain-containing protein: direct, Lee et al. 2007, PMID 17337630
- AT1G16850, uncharacterized protein: direct, Lee et al. 2007, PMID 17337630
- NCED9 (AT1G78390), nine-cis-epoxycarotenoid dioxygenase 9: direct, Lee et al. 2007, PMID 17337630
- ATPMEPCRD (AT2G43050), Plant invertase/pectin methylesterase inhibitor superfamily: direct, Lee et al. 2007, PMID 17337630
- BLH6 (AT4G34610), BEL1-like homeodomain 6: direct, Lee et al. 2007, PMID 17337630
- AT5G55220, trigger factor type chaperone family protein: direct, Lee et al. 2007, PMID 17337630
- AAE7 (AT3G16910), acyl-activating enzyme 7: direct, Lee et al. 2007, PMID 17337630
- AT5G59930, Cysteine/Histidine-rich C1 domain family protein: direct, Lee et al. 2007, PMID 17337630
- CHI (AT2G43570), chitinase: direct, Lee et al. 2007, PMID 17337630
- BBX31 (AT3G21890), B-box type zinc finger family protein: direct, Lee et al. 2007, PMID 17337630
- AT3G42930, pseudo: direct, Lee et al. 2007, PMID 17337630
- AT1G24530, Transducin/WD40 repeat-like superfamily protein: direct, Lee et al. 2007, PMID 17337630
- HBP1 (AT1G17100), SOUL heme-binding family protein: direct, Lee et al. 2007, PMID 17337630
- NRT1.5 (AT1G32450), nitrate transporter 1.5: direct, Lee et al. 2007, PMID 17337630
- AT5G45850, hypothetical protein (DUF688): direct, Lee et al. 2007, PMID 17337630
- SEX1 (AT1G10760), Pyruvate phosphate dikinase, PEP/pyruvate binding domain-containing protein: direct, Lee et al. 2007, PMID 17337630
- RGL2 (AT3G03450), RGA-like 2: direct, Lee et al. 2007, PMID 17337630
- AT1G72100, late embryogenesis abundant domain-containing protein / LEA domain-containing protein: direct, Lee et al. 2007, PMID 17337630
- AT4G35030, Protein kinase superfamily protein: direct, Lee et al. 2007, PMID 17337630
- HSFA1E (AT3G02990), heat shock transcription factor A1E: direct, Lee et al. 2007, PMID 17337630
- AT3G15670, Late embryogenesis abundant protein (LEA) family protein: direct, Lee et al. 2007, PMID 17337630
- ICL (AT3G21720), isocitrate lyase: direct, Lee et al. 2007, PMID 17337630
- CRA1 (AT5G44120), RmlC-like cupins superfamily protein: direct, Lee et al. 2007, PMID 17337630
- LEA18 (AT2G35300), Late embryogenesis abundant protein, group 1 protein: direct, Lee et al. 2007, PMID 17337630
- AT1G80130, Tetratricopeptide repeat (TPR)-like superfamily protein: direct, Lee et al. 2007, PMID 17337630
- PGAZAT (AT2G41850), polygalacturonase ADPG2-like protein: direct, Lee et al. 2007, PMID 17337630
- AT1G69760, suppressor SRP40-like protein: direct, Lee et al. 2007, PMID 17337630
- HVA22B (AT5G62490), HVA22 homologue B: direct, Lee et al. 2007, PMID 17337630
- THIC (AT2G29630), thiaminC: direct, Lee et al. 2007, PMID 17337630
- AT2G28780, P-hydroxybenzoic acid efflux pump subunit: direct, Lee et al. 2007, PMID 17337630
- AT1G63190, Cystatin/monellin superfamily protein: direct, Lee et al. 2007, PMID 17337630
- CYS2 (AT2G31980), PHYTOCYSTATIN 2: direct, Lee et al. 2007, PMID 17337630
- RD20 (AT2G33380), Caleosin-related family protein: direct, Lee et al. 2007, PMID 17337630
- AT4G37230, Photosystem II manganese-stabilising protein (PsbO) family: direct, Lee et al. 2007, PMID 17337630
- SQP2 (AT5G24140), squalene monooxygenase 2: direct, Lee et al. 2007, PMID 17337630
- AT3G04140, Ankyrin repeat family protein: direct, Lee et al. 2007, PMID 17337630
- ARO3 (AT4G36030), armadillo repeat only 3: direct, Lee et al. 2007, PMID 17337630
- AT2G25890, Oleosin family protein: direct, Lee et al. 2007, PMID 17337630
- AT5G01300, PEBP (phosphatidylethanolamine-binding protein) family protein: direct, Lee et al. 2007, PMID 17337630
- AT2G15020, uncharacterized protein: direct, Lee et al. 2007, PMID 17337630
- PLP1 (AT4G37070), Acyl transferase/acyl hydrolase/lysophospholipase superfamily protein: direct, Lee et al. 2007, PMID 17337630
- TBL10 (AT3G06080), trichome birefringence-like protein (DUF828): direct, Lee et al. 2007, PMID 17337630
- AT2G27660, Cysteine/Histidine-rich C1 domain family protein: direct, Lee et al. 2007, PMID 17337630
- AT2G43590, Chitinase family protein: direct, Lee et al. 2007, PMID 17337630

Targets with no stated sign (3):
- C4H (AT2G30490), cinnamate-4-hydroxylase: direct, Taylor-Teeples et al. 2014, PMID 25533953
- PAL1 (AT2G37040), PHE ammonia lyase 1: direct, PMID 25533953
- HCT (AT5G48930), hydroxycinnamoyl-CoA shikimate/quinate hydroxycinnamoyl transferase: direct, Taylor-Teeples et al. 2014, PMID 25533953

Regulon: HY5 regulon
Regulator gene: AT5G11260, Basic-leucine zipper (bZIP) transcription factor family protein
